T-box(Tyr) regulon
Bacillus amyloliquefaciens FZB42, RegPrecise 3

Biological process: Amino acid metabolism
Effector: Tyr-tRNA
Regulator family: RF00230
Regulog: T-box(Tyr) - Bacillales
Regulator type: RNA regulatory element
Size: 1 genes in 1 operons
Method: comparative genomics reconstruction; positions are relative to the first gene's start codon

Regulated operons:
Operon tyrS
  Element: CGAAAAGGTTTTGAT... at -284 (score 132.8)
  tyrS (RBAM_026790): Tyrosyl-tRNA synthetase (EC 6.1.1.1)
